Curated chemical-gene interactions, Comparative Toxicogenomics Database
Organism: Salvelinus alpinus

The compound binds to protein:
- SHBG (PMID 15556074)

Interactions in context:
- the compound inhibits the reaction [Estradiol binds to SHBG protein] (PMID 15556074)

Compound: Zearalenone (MeSH D015025)
